Pathway figure: HSF1 Pathway Inhibitor Clinical Candidate (CCT361814/NXP800) Developed from a Phenotypic Screen as a Potential Treatment for Refractory Ovarian Cancer and Other Malignancies
Paper: HSF1 Pathway Inhibitor Clinical Candidate (CCT361814/NXP800) Developed from a Phenotypic Screen as a Potential Treatment for Refractory Ovarian Cancer and Other Malignancies. A. Elisa Pasqua, et al. J Med Chem. 2023 Apr 27;66(8):5907-5936. PMC10150365, F1
Possible Homo sapiens genes, matched automatically to the figure's text: SARDH, SRL, NR1I2, GPR162, F11, ZNF160

Caption: Complex cellular structure–activity relationships (SARs) of the bisamide chemotype and poor rat-free exposure from an oral dose of the lead compound 1.
